Pathway: xylan degradation
Organism: Cellvibrio japonicus (Pseudomonas fluorescens subsp. cellulosa)

Class: Glycan degradation

Member: Endo-beta-1,4-xylanase Xyn10C, gene xyn10C, UniProt Q59675, EC 3.2.1.8
  Endohydrolysis of (1->4)-beta-D-xylosidic linkages in xylans. PMID:14670951, PMID:7492333
  Location: Cell outer membrane; Lipid-anchor
  Function: Endo-acting xylanase which specifically cleaves internal linkages on the xylan backbone, releasing xylooligosaccharides. Is able to hydrolyze oat spelt xylan, the arabinoxylans from wheat and rye, and glucuronoxylan. Also displays very low activity against xylooligosaccharides. During the xylan degradation process, Xyn10C may act on the soluble xylans and long xylooligosaccharides products released by the secreted xylanases Xyn11A, Xyn11B and Xyn10A.
Member: Bifunctional xylanase/xylan deacetylase, gene xyn11A, UniProt Q59674, EC 3.2.1.8, 3.1.1.72
  Endohydrolysis of (1->4)-beta-D-xylosidic linkages in xylans. PMID:7492333
  Deacetylation of xylans and xylo-oligosaccharides. PMID:7492333
  Location: Secreted
Member: Endo-1,4-beta-xylanase Xyn11B, gene xyn11B, UniProt Q8VP72, EC 3.2.1.8
  Endohydrolysis of (1->4)-beta-D-xylosidic linkages in xylans. PMID:12107129
  Location: Secreted
